SynGO synapse annotation of Cyfip1
GO-CAM causal activity model. Organism: Mus musculus.
Rationale: Immuno-EM detects the protein in dendrites, spines, and also axons. Fig. S1G supports the EM findings by biochemical fractionation of mouse brain: the protein is mostly found (by Western blot) in the post-synaptic and pre-synaptic fractions.. Experimental description: male C57BL/6J at P21
Gene products: Cyfip1

Annotated activities:
1. activity of Cyfip1 [PMID 24050404]
   occurs in: postsynapse (part of hippocampal formation) [PMID 24050404]